A schematic representation of a putative RNAi pathway for invertebrate pathogens and vectors
RNAi in Arthropods: Insight into the Machinery and Applications for Understanding the Pathogen-Vector Interface. Annette-Christi Barnard, et al. Genes (Basel). 2012 Dec;3(4):702-741. PMC3899984, F2

A schematic representation of a putative RNAi pathway for invertebrate pathogens and vectors. The proposed model might either use a multi trans-membrane protein (similar to SID-1) for dsRNA uptake or an endocytosis-mediated process which may include scavenger receptors. Once the dsRNA is in the cytoplasma it is processed into siRNAs ~ 21–23 nt in length, by a Dicer homologue. The siRNA are then presented to RISC which incorporates the siRNA, targets and degrades any homologous mRNA. RISC includes Ago, TudorSN and FmRp homologues. The proposed activity of RdRP is indicated as amplifying either trigger dsRNA, cleaved siRNA or using primary siRNA to prime synthesis of secondary siRNAs utilizing native mRNA as template. This causes 5’ amplification and spreading of the initial RNAi signal, and is known as transitive RNAi.

Candidate Homo sapiens genes, from OCR of the figure and alias matching: AGO1, AGO2
